Pathway figure: In individuals with high macrophage aggregation around dead adipocytes as CLS, activation stimuli such as IL-1, lipopolysaccharide (LPS) and lipopolysaccharide binding protein (LBP), and TNFA bind to their appropriate membrane receptors
Paper: Subcutaneous Adipose Tissue Macrophage Infiltration Is Associated With Hepatic and Visceral Fat Deposition, Hyperinsulinemia, and Stimulation of NF-κB Stress Pathway. Kim-Anne Lê, et al. Diabetes. 2011 Nov;60(11):2802-2809. PMC3198061, F3
Text mining of the figure suggests these Homo sapiens genes: LBP, CD14, TLR4, IRS1, MMP9

Caption: In individuals with high macrophage aggregation around dead adipocytes as CLS, activation stimuli such as IL-1, lipopolysaccharide (LPS) and lipopolysaccharide binding protein (LBP), and TNF-α bind to their appropriate membrane receptors. Transduction of signal from receptors activates the NF-κB pathway, which results in transcription of several secreted molecules and downregulates insulin signaling. In adipocytes, MCP-1 recruits macrophages and MMP9 stimulates adipocyte enlargement, whereas secreted ILs and TNF-α further activate inflammatory cascades and participate to insulin resistance development. TLR, Toll-like receptor; TNFR, TNF receptor.
